Relations of Homo sapiens SNORD41 in Comparative Toxicogenomics Database, through Pathway Commons

SNORD41 is affected by Arsenic [PMID 25304211]; DDT [PMID 25014179]; potassium chromate [PMID 22714537]; valproic acid [PMID 29154799]; versicolorin A [PMID 32106047].